Reactions with no subsystem in Saccharomyces cerevisiae
Subsystem of OptFlux repository model iMH805_775, a genome-scale metabolic model of Saccharomyces cerevisiae. It holds 102 reactions.

1. acetyl-CoA hydrolase (97), EC 3.1.2.1
   Acetate + CoA + H+ <=> Acetyl-CoA + H2O  (cytoplasm)
   Evidence: PMID 12606555

2. NAD nucleosidase nuclear (907)
   H2O + NAD+ <=> ADPribose + H+ + Nicotinamide  (nucleus)
   Evidence: PMID 17482543

3. NAD nucleosidase nuclear (1625)
   H2O + NAD+ <=> ADPribose + H+ + Nicotinamide  (nucleus)
   Evidence: PMID 17482543

4. NAD nucleosidase nuclear (1626)
   H2O + NAD+ <=> ADPribose + H+ + Nicotinamide  (nucleus)
   Evidence: PMID 17482543

5. NAD nucleosidase nuclear (1627)
   H2O + NAD+ <=> ADPribose + H+ + Nicotinamide  (nucleus)
   Evidence: PMID 17482543

6. NAD nucleosidase nuclear (1628)
   H2O + NAD+ <=> ADPribose + H+ + Nicotinamide  (nucleus)
   Evidence: PMID 17482543

7. YDR204W, YGL119W, YGR255C, YLR201C, YML110C, YOL096C, YOR125C (1762)
   YDR204W + YGL119W + YGR255C + YLR201C + YML110C + YOL096C + YOR125C <=> YDR204W:YGL119W:YGR255C:YLR201C:YML110C:YOL096C:YOR125C  (mitochondrion)

8. YBR115C, YGL154C (1763)
   YBR115C + YGL154C <=> YBR115C:YGL154C  (cytoplasm)

9. YCL009C, YMR108W (1764)
   YCL009C + YMR108W <=> YCL009C:YMR108W  (mitochondrion)

10. YKL182W, YPL231W (1765)
   YKL182W + YPL231W <=> YKL182W:YPL231W  (cytoplasm)

11. YDR148C, YFL018C, YIL125W (1766)
   YDR148C + YFL018C + YIL125W <=> YDR148C:YFL018C:YIL125W  (mitochondrion)

12. YER090W, YKL211C (1767)
   YER090W + YKL211C <=> YER090W:YKL211C  (cytoplasm)

13. YCR024C-A, YEL017C-A, YPL036W (1768)
   YCR024C-A + YEL017C-A + YPL036W <=> YCR024C-A:YEL017C-A:YPL036W  (plasma membrane)

14. YBR127C, YDL185W, YEL027W, YEL051W, YGR020C, YHR026W, YHR039C-A, YKL080W, YLR447C, YMR054W, YOR332W, YPL234C, YPR036W (1769)
   YBR127C + YDL185W + YEL027W + YEL051W + YGR020C + YHR026W + YHR039C-A + YKL080W + YLR447C + YMR054W + YOR332W + YPL234C + YPR036W <=> YBR127C:YDL185W:YEL027W:YEL051W:YGR020C:YHR026W:YHR039C-A:YKL080W:YLR447C:YMR054W:YOR332W:YPL234C:YPR036W  (Golgi membrane)

15. Q0080, Q0085, Q0130, YBL099W, YBR039W, YDL004W, YDR298C, YDR377W, YJR121W, YKL016C, YLR295C, YML081C-A, YPL078C, YPL271W, YPR020W (1770)
   Q0080 + Q0085 + Q0130 + YBL099W + YBR039W + YDL004W + YDR298C + YDR377W + YJR121W + YKL016C + YLR295C + YML081C-A + YPL078C + YPL271W + YPR020W <=> Q0080:Q0085:Q0130:YBL099W:YBR039W:YDL004W:YDR298C:YDR377W:YJR121W:YKL016C:YLR295C:YML081C-A:YPL078C:YPL271W:YPR020W  (mitochondrial membrane)

16. YBR127C, YDL185W, YEL027W, YEL051W, YGR020C, YHR026W, YHR039C-A, YKL080W, YLR447C, YOR270C, YOR332W, YPL234C, YPR036W (1771)
   YBR127C + YDL185W + YEL027W + YEL051W + YGR020C + YHR026W + YHR039C-A + YKL080W + YLR447C + YOR270C + YOR332W + YPL234C + YPR036W <=> YBR127C:YDL185W:YEL027W:YEL051W:YGR020C:YHR026W:YHR039C-A:YKL080W:YLR447C:YOR270C:YOR332W:YPL234C:YPR036W  (vacuolar membrane)

17. YHR042W, YMR015C (1772)
   YHR042W + YMR015C <=> YHR042W:YMR015C  (cytoplasm)

18. YKL150W, YMR015C, YNL111C (1773)
   YKL150W + YMR015C + YNL111C <=> YKL150W:YMR015C:YNL111C  (cytoplasm)

19. YJR109C, YOR303W (1774)
   YJR109C + YOR303W <=> YJR109C:YOR303W  (cytoplasm)

20. YJR048W, YKR066C (1775)
   YJR048W + YKR066C <=> YJR048W:YKR066C  (mitochondrion)

21. Q0045, Q0250, Q0275, YDL067C, YGL187C, YGL191W, YHR051W, YJR048W, YLR038C, YLR395C, YMR256C, YNL052W (1776)
   Q0045 + Q0250 + Q0275 + YDL067C + YGL187C + YGL191W + YHR051W + YJR048W + YLR038C + YLR395C + YMR256C + YNL052W <=> Q0045:Q0250:Q0275:YDL067C:YGL187C:YGL191W:YHR051W:YJR048W:YLR038C:YLR395C:YMR256C:YNL052W  (mitochondrial membrane)

22. Q0105, YBL045C, YDR529C, YEL024W, YFR033C, YGR183C, YHR001W-A, YJL166W, YJR048W, YOR065W, YPR191W (1777)
   Q0105 + YBL045C + YDR529C + YEL024W + YFR033C + YGR183C + YHR001W-A + YJL166W + YJR048W + YOR065W + YPR191W <=> Q0105:YBL045C:YDR529C:YEL024W:YFR033C:YGR183C:YHR001W-A:YJL166W:YJR048W:YOR065W:YPR191W  (mitochondrial membrane)

23. YEL071W, YJR048W (1778)
   YEL071W + YJR048W <=> YEL071W:YJR048W  (mitochondrial membrane)

24. YDL178W, YJR048W (1779)
   YDL178W + YJR048W <=> YDL178W:YJR048W  (mitochondrion)

25. YEL038W, YMR009W (1780)
   YEL038W + YMR009W <=> YEL038W:YMR009W  (cytoplasm)

26. YKL188C, YPL147W (1781)
   YKL188C + YPL147W <=> YKL188C:YPL147W  (peroxisomal membrane)

27. YGL205W, YIL160C, YKR009C, YNL202W, YOR180C (1782)
   YGL205W + YIL160C + YKR009C + YNL202W + YOR180C <=> YGL205W:YIL160C:YKR009C:YNL202W:YOR180C  (peroxisome)

28. YGL205W, YIL160C, YKR009C, YOR180C (1783)
   YGL205W + YIL160C + YKR009C + YOR180C <=> YGL205W:YIL160C:YKR009C:YOR180C  (peroxisome)

29. YGL205W, YIL160C, YKR009C (1784)
   YGL205W + YIL160C + YKR009C <=> YGL205W:YIL160C:YKR009C  (peroxisome)

30. YGR037C, YKL182W, YNR016C, YPL231W (1785)
   YGR037C + YKL182W + YNR016C + YPL231W <=> YGR037C:YKL182W:YNR016C:YPL231W  (cytoplasm)

31. YBR026C, YER061C, YHR067W, YKL055C, YKL192C, YOR221C (1786)
   YBR026C + YER061C + YHR067W + YKL055C + YKL192C + YOR221C <=> YBR026C:YER061C:YHR067W:YKL055C:YKL192C:YOR221C  (mitochondrion)

32. YCR034W, YDL015C, YLR372W (1787)
   YCR034W + YDL015C + YLR372W <=> YCR034W:YDL015C:YLR372W  (cytoplasm)

33. YAL044C, YDR019C, YFL018C, YMR189W (1788)
   YAL044C + YDR019C + YFL018C + YMR189W <=> YAL044C:YDR019C:YFL018C:YMR189W  (mitochondrion)

34. YKR058W, YLR258W (1789)
   YKR058W + YLR258W <=> YKR058W:YLR258W  (cytoplasm)

35. YER174C, YPL091W (1790)
   YER174C + YPL091W <=> YER174C:YPL091W  (cytoplasm)

36. YPL059W, YPL091W (1791)
   YPL059W + YPL091W <=> YPL059W:YPL091W  (mitochondrion)

37. YDR376W, YER141W, YPL252C (1792)
   YDR376W + YER141W + YPL252C <=> YDR376W:YER141W:YPL252C  (mitochondrion)

38. YNL037C, YOR136W (1793)
   YNL037C + YOR136W <=> YNL037C:YOR136W  (mitochondrion)

39. YGR244C, YOR142W (1794)
   YGR244C + YOR142W <=> YGR244C:YOR142W  (mitochondrion)

40. YJR048W, YML054C (1795)
   YJR048W + YML054C <=> YJR048W:YML054C  (mitochondrial membrane)

41. YHR007C, YHR042W (1796)
   YHR007C + YHR042W <=> YHR007C:YHR042W  (cytoplasm)

42. YHR007C, YKL150W, YNL111C (1797)
   YHR007C + YKL150W + YNL111C <=> YHR007C:YKL150W:YNL111C  (cytoplasm)

43. YDR402C, YHR042W (1798)
   YDR402C + YHR042W <=> YDR402C:YHR042W  (cytoplasm)

44. YLR043C, YPR167C (1799)
   YLR043C + YPR167C <=> YLR043C:YPR167C  (cytoplasm)

45. YBR221C, YER178W, YFL018C, YGR193C, YNL071W (1800)
   YBR221C + YER178W + YFL018C + YGR193C + YNL071W <=> YBR221C:YER178W:YFL018C:YGR193C:YNL071W  (mitochondrion)

46. YGR240C, YMR205C (1801)
   YGR240C + YMR205C <=> YGR240C:YMR205C  (cytoplasm)

47. YFL022C, YLR060W (1802)
   YFL022C + YLR060W <=> YFL022C:YLR060W  (cytoplasm)

48. YDR400W, YLR017W, YLR209C (1803)
   YDR400W + YLR017W + YLR209C <=> YDR400W:YLR017W:YLR209C  (cytoplasm)

49. YIL066C, YJL026W, YLR043C (1804)
   YIL066C + YJL026W + YLR043C <=> YIL066C:YJL026W:YLR043C  (cytoplasm)

50. YGR180C, YIL066C, YLR043C (1805)
   YGR180C + YIL066C + YLR043C <=> YGR180C:YIL066C:YLR043C  (nucleus)

51. YER070W, YJL026W, YLR043C (1806)
   YER070W + YJL026W + YLR043C <=> YER070W:YJL026W:YLR043C  (cytoplasm)

52. YER070W, YGR180C, YLR043C (1807)
   YER070W + YGR180C + YLR043C <=> YER070W:YGR180C:YLR043C  (nucleus)

53. YBR058C-A, YDR062W, YMR296C (1808)
   YBR058C-A + YDR062W + YMR296C <=> YBR058C-A:YDR062W:YMR296C  (cytoplasm)

54. YGR175C, YHR042W (1809)
   YGR175C + YHR042W <=> YGR175C:YHR042W  (endoplasmic reticulum)

55. YGR175C, YKL150W, YNL111C (1810)
   YGR175C + YKL150W + YNL111C <=> YGR175C:YKL150W:YNL111C  (endoplasmic reticulum)

56. YKL141W, YKL148C, YLL041C, YLR164W (1811)
   YKL141W + YKL148C + YLL041C + YLR164W <=> YKL141W:YKL148C:YLL041C:YLR164W  (mitochondrion)

57. YAL044C, YBR221C, YDR019C, YER178W, YMR189W (1812)
   YAL044C + YBR221C + YDR019C + YER178W + YMR189W <=> YAL044C:YBR221C:YDR019C:YER178W:YMR189W  (mitochondrion)

58. YDR453C, YLR043C (1813)
   YDR453C + YLR043C <=> YDR453C:YLR043C  (cytoplasm)

59. YBL064C, YCR083W (1814)
   YBL064C + YCR083W <=> YBL064C:YCR083W  (mitochondrion)

60. YIL010W, YLR043C (1815)
   YIL010W + YLR043C <=> YIL010W:YLR043C  (nucleus)

61. YLR043C, YLR109W (1816)
   YLR043C + YLR109W <=> YLR043C:YLR109W  (peroxisome)

62. YCR083W, YPL091W (1817)
   YCR083W + YPL091W <=> YCR083W:YPL091W  (mitochondrion)

63. YBR126C, YML100W, YMR261C (1818)
   YBR126C + YML100W + YMR261C <=> YBR126C:YML100W:YMR261C  (cytoplasm)

64. YCR024C-A, YEL017C-A, YGL008C (1819)
   YCR024C-A + YEL017C-A + YGL008C <=> YCR024C-A:YEL017C-A:YGL008C  (plasma membrane)

65. Q0080, Q0085, Q0130, YBL099W, YBR039W, YDL004W, YDR298C, YDR322C-A, YDR377W, YJR121W, YKL016C, YLR295C, YML081C-A, YPL078C, YPL271W (1820)
   Q0080 + Q0085 + Q0130 + YBL099W + YBR039W + YDL004W + YDR298C + YDR322C-A + YDR377W + YJR121W + YKL016C + YLR295C + YML081C-A + YPL078C + YPL271W <=> Q0080:Q0085:Q0130:YBL099W:YBR039W:YDL004W:YDR298C:YDR322C-A:YDR377W:YJR121W:YKL016C:YLR295C:YML081C-A:YPL078C:YPL271W  (mitochondrial membrane)

66. YIL043C, YMR015C, YNL111C (1821)
   YIL043C + YMR015C + YNL111C <=> YIL043C:YMR015C:YNL111C  (cytoplasm)

67. YEL039C, YKR066C (1822)
   YEL039C + YKR066C <=> YEL039C:YKR066C  (mitochondrion)

68. Q0045, Q0250, Q0275, YDL067C, YGL187C, YGL191W, YHR051W, YIL111W, YJR048W, YLR038C, YLR395C, YMR256C (1823)
   Q0045 + Q0250 + Q0275 + YDL067C + YGL187C + YGL191W + YHR051W + YIL111W + YJR048W + YLR038C + YLR395C + YMR256C <=> Q0045:Q0250:Q0275:YDL067C:YGL187C:YGL191W:YHR051W:YIL111W:YJR048W:YLR038C:YLR395C:YMR256C  (mitochondrial membrane)

69. Q0045, Q0250, Q0275, YDL067C, YEL039C, YGL187C, YGL191W, YHR051W, YLR038C, YLR395C, YMR256C, YNL052W (1824)
   Q0045 + Q0250 + Q0275 + YDL067C + YEL039C + YGL187C + YGL191W + YHR051W + YLR038C + YLR395C + YMR256C + YNL052W <=> Q0045:Q0250:Q0275:YDL067C:YEL039C:YGL187C:YGL191W:YHR051W:YLR038C:YLR395C:YMR256C:YNL052W  (mitochondrial membrane)

70. Q0045, Q0250, Q0275, YDL067C, YEL039C, YGL187C, YGL191W, YHR051W, YIL111W, YLR038C, YLR395C, YMR256C (1825)
   Q0045 + Q0250 + Q0275 + YDL067C + YEL039C + YGL187C + YGL191W + YHR051W + YIL111W + YLR038C + YLR395C + YMR256C <=> Q0045:Q0250:Q0275:YDL067C:YEL039C:YGL187C:YGL191W:YHR051W:YIL111W:YLR038C:YLR395C:YMR256C  (mitochondrial membrane)

71. Q0105, YBL045C, YDR529C, YEL024W, YEL039C, YFR033C, YGR183C, YHR001W-A, YJL166W, YOR065W, YPR191W (1826)
   Q0105 + YBL045C + YDR529C + YEL024W + YEL039C + YFR033C + YGR183C + YHR001W-A + YJL166W + YOR065W + YPR191W <=> Q0105:YBL045C:YDR529C:YEL024W:YEL039C:YFR033C:YGR183C:YHR001W-A:YJL166W:YOR065W:YPR191W  (mitochondrial membrane)

72. YEL039C, YEL071W (1827)
   YEL039C + YEL071W <=> YEL039C:YEL071W  (mitochondrial membrane)

73. YDL174C, YJR048W (1828)
   YDL174C + YJR048W <=> YDL174C:YJR048W  (mitochondrial membrane)

74. YDL174C, YEL039C (1829)
   YDL174C + YEL039C <=> YDL174C:YEL039C  (mitochondrial membrane)

75. YDL178W, YEL039C (1830)
   YDL178W + YEL039C <=> YDL178W:YEL039C  (mitochondrion)

76. YAL023C, YDL095W (1831)
   YAL023C + YDL095W <=> YAL023C:YDL095W  (endoplasmic reticulum)

77. YGL205W, YIL160C, YKR009C, YLR284C, YNL202W (1832)
   YGL205W + YIL160C + YKR009C + YLR284C + YNL202W <=> YGL205W:YIL160C:YKR009C:YLR284C:YNL202W  (peroxisome)

78. YGL205W, YIL160C, YKR009C, YLR284C, YNL202W, YOR180C (1833)
   YGL205W + YIL160C + YKR009C + YLR284C + YNL202W + YOR180C <=> YGL205W:YIL160C:YKR009C:YLR284C:YNL202W:YOR180C  (peroxisome)

79. YGL205W, YIL160C, YKR009C, YLR284C (1834)
   YGL205W + YIL160C + YKR009C + YLR284C <=> YGL205W:YIL160C:YKR009C:YLR284C  (peroxisome)

80. YJL137C, YLR258W (1835)
   YJL137C + YLR258W <=> YJL137C:YLR258W  (cytoplasm)

81. YFR015C, YKR058W (1836)
   YFR015C + YKR058W <=> YFR015C:YKR058W  (cytoplasm)

82. YFR015C, YJL137C (1837)
   YFR015C + YJL137C <=> YFR015C:YJL137C  (cytoplasm)

83. YDR513W, YPL091W (1838)
   YDR513W + YPL091W <=> YDR513W:YPL091W  (cytoplasm)

84. YDR098C, YPL091W (1839)
   YDR098C + YPL091W <=> YDR098C:YPL091W  (cytoplasm)

85. YCL035C, YPL091W (1840)
   YCL035C + YPL091W <=> YCL035C:YPL091W  (cytoplasm)

86. YEL039C, YML054C (1841)
   YEL039C + YML054C <=> YEL039C:YML054C  (mitochondrial membrane)

87. YHR007C, YIL043C, YNL111C (1842)
   YHR007C + YIL043C + YNL111C <=> YHR007C:YIL043C:YNL111C  (cytoplasm)

88. YGR209C, YPR167C (1843)
   YGR209C + YPR167C <=> YGR209C:YPR167C  (cytoplasm)

89. YGR209C, YIL066C, YJL026W (1844)
   YGR209C + YIL066C + YJL026W <=> YGR209C:YIL066C:YJL026W  (cytoplasm)

90. YER070W, YGR209C, YJL026W (1845)
   YER070W + YGR209C + YJL026W <=> YER070W:YGR209C:YJL026W  (cytoplasm)

91. YGR180C, YGR209C, YIL066C (1846)
   YGR180C + YGR209C + YIL066C <=> YGR180C:YGR209C:YIL066C  (nucleus)

92. YER070W, YGR180C, YGR209C (1847)
   YER070W + YGR180C + YGR209C <=> YER070W:YGR180C:YGR209C  (nucleus)

93. YGR175C, YIL043C, YNL111C (1848)
   YGR175C + YIL043C + YNL111C <=> YGR175C:YIL043C:YNL111C  (endoplasmic reticulum)

94. YDR178W, YKL148C, YLL041C, YMR118C (1849)
   YDR178W + YKL148C + YLL041C + YMR118C <=> YDR178W:YKL148C:YLL041C:YMR118C  (mitochondrion)

95. YDR178W, YKL141W, YKL148C, YLL041C (1850)
   YDR178W + YKL141W + YKL148C + YLL041C <=> YDR178W:YKL141W:YKL148C:YLL041C  (mitochondrion)

96. YDR178W, YJL045W, YKL141W, YLL041C (1851)
   YDR178W + YJL045W + YKL141W + YLL041C <=> YDR178W:YJL045W:YKL141W:YLL041C  (mitochondrion)

97. YDR453C, YGR209C (1852)
   YDR453C + YGR209C <=> YDR453C:YGR209C  (cytoplasm)

98. YGR209C, YIL010W (1853)
   YGR209C + YIL010W <=> YGR209C:YIL010W  (nucleus)

99. YGR209C, YLR109W (1854)
   YGR209C + YLR109W <=> YGR209C:YLR109W  (peroxisome)

100. YDR353W, YLR043C (1855)
   YDR353W + YLR043C <=> YDR353W:YLR043C  (cytoplasm)

101. YDR353W, YGR209C (1856)
   YDR353W + YGR209C <=> YDR353W:YGR209C  (cytoplasm)

102. YCR083W, YHR106W (1857)
   YCR083W + YHR106W <=> YCR083W:YHR106W  (mitochondrion)